Human Disorders Affecting the Selenocysteine Incorporation Pathway Cause Systemic Selenoprotein Deficiency
Human Disorders Affecting the Selenocysteine Incorporation Pathway Cause Systemic Selenoprotein Deficiency. Erik Schoenmakers, et al. Antioxid Redox Signal.  September 1, 2020;33(7):481-497. PMC7409586, F1

Pathway of selenocysteine synthesis and its incorporation into selenoproteins. Sec is synthesized on its own tRNA (tRNA[Ser]Sec), which undergoes maturation through sequential modifications, with initial attachment of serine by SARS resulting in Ser-tRNA[Ser]Sec. Subsequent phosphorylation of this serine residue by PSTK generates O-Phosphoseryl-tRNA[Ser]Sec. Finally, SEPSECS catalyzes the acceptance of a selenophosphate, generated from selenide and ATP by SEPHS2, resulting in Sec-tRNA[Ser]Sec. An intermediate complex that includes Sec-tRNA[Ser]Sec, TRNAU1AP, and EEFSEC is subsequently formed. This complex is guided by an interaction with SECISBP2 to the SECIS-element of selenoprotein mRNA, ready for incorporation into the nascent polypeptide. Other factors (ribosomal protein L30, eukaryotic initiation factor eIF4a3, nucleolin, …) also have regulatory roles and influence the Sec insertion process. EEFSEC, Sec tRNA-specific eukaryotic elongation factor; mRNA, messenger RNA; PSTK, phosphoseryl-tRNA kinase; SARS, seryl-tRNA synthetase; Sec, selenocysteine; SECIS, SEleniumCysteine Insertion Sequence; SECISBP2, SECIS binding protein 2; SEPHS2, selenophosphate synthetase 2; SEPSECS, O-phosphoserine tRNA:Sec tRNA synthase; tRNA, transfer RNA; TRNAU1AP, tRNA selenocysteine 1 associated protein 1. Color images are available online.

Text mining of the figure suggests these Homo sapiens genes: EEFSEC, PSTK, SECISBP2, SEPHS2, SEPSECS, TRNAU1AP, EIF4A3, NUCLEOLIN, RPL30
